Novaluron: biotransformation pathway (enviPath, EAWAG-SOIL)

Aerobic metabolism of novaluron in soil proceeds via microbial pathways by cleavage of the urea linkage at various positions and is similar to that observed during hydrolysis studies in water, although degradation under environmentally relevant conditions is mainly microbially mediated. During laboratory studies of aerobic incubation in four soils (40% MWHC, pH 6.2-8.8, %OC 0.8-3.7%, 20􀁱C), novaluron degraded with DT50s of 5-13 days and DT90s of >120 d (2nd order and bi-exponential kinetics) and in one soil at 10􀁱C with a DT50 and DT90 of 20 and >120 d , respectively. Up to 14 degradates were characterised. The only major metabolite (>10% AR) was 275-352-I (maximum 18.1-26.6%, day 7). Two minor metabolites were identified as 275-309-I (chlorophenyl label) and 275-158-I (difluorophenyl label). Mineralisation was significant with the difluorophenyl label but not with the chlorophenyl label, as shown by CO2 levels of 22.5% AR and 2.3% , respectively, on day 90. Non-extractable residues accounted for up to 46.7 % AR after 120 days. Of the unextracted residues, the majority was associated with insoluble humins and therefore likely to be unavailable. The degradation rate of novaluron showed a tendency to decrease with decreasing temperature. Data on the degradation of 275-352-I obtained during aerobic degradation studies on the parent compound give variable (best-fit) rate order DT50s of 13- 32 days. Acceptable first order kinetics fitted to these data for the purpose of modelling gave DT50s of 41-46.4 days.